Curated chemical-gene interactions, Comparative Toxicogenomics Database
Organism: organism not stated

Interactions in context:
- the compound binds to and results in decreased activity of HRH2 protein (PMID 10750652)

Compound: ebrotidine (MeSH C075156)
